A KEGG ortholog group

Functional classification:
* KEGG Orthology (KO) > Brite Hierarchies > Viral protein families > Viral proteins
* Enzymes > 2. Transferases > 2.7  Transferring phosphorus-containing groups > 2.7.7  Nucleotidyltransferases > 2.7.7.7  DNA-directed DNA polymerase
* Viral proteins > dsDNA viruses > Asfivirus

This ortholog is Asfivirus repair DNA polymerase X.
KEGG ortholog K26378
Symbol: O174L
EC: 2.7.7.7

Cross-references:
* GO: 0003887

References:
* Yanez RJ et al. Analysis of the complete nucleotide sequence of African swine fever virus. Virology 208:249-78 (1995) PMID:11831707
